Dimethylphosphinate: biotransformation pathway (enviPath, EAWAG-BBD)

Dimethylphosphinate has been shown to be decomposed to methylphosphonate, and further to phosphate, by a carbon-phosphorus lyase expressed in Agrobacterium radiobacter ([http://www.ncbi.nlm.nih.gov/pubmed/3804975|Wackett et al., 1987]).